HOMER3: pathway-derived functional interactions
Reactome functional interaction network. Organism: Homo sapiens.

HOMER3 is functionally linked, without direction, to [same complex, shared input] DLG2, DLG3, DLG4, DLGAP1, DLGAP2, DLGAP3, DLGAP4, GRM1, GRM5, NLGN1, NLGN2, NLGN3, NLGN4X, NLGN4Y, NRXN1, NRXN2, NRXN3, SHANK1, SHANK2, SHANK3.
HOMER3 is functionally linked, without direction, to [shared input] HOMER1, HOMER2.